Ortholog: nitrilotriacetate monooxygenase
KEGG ortholog K20147
Symbol: ntaA, nmoA
EC: 1.14.14.10

[Functional classification]
  KEGG Orthology (KO) > Not Included in Pathway or Brite > Unclassified: metabolism > Enzymes with EC numbers
  Enzymes > 1. Oxidoreductases > 1.14  Acting on paired donors, with incorporation or reduction of molecular oxygen > 1.14.14  With reduced flavin or flavoprotein as one donor, and incorporation of one atom of oxygen into the other donor > 1.14.14.10  nitrilotriacetate monooxygenase

[Cross-references]
  COG: COG2141
  GO: 0018529

[References]
  Uetz T et al. Purification and characterization of a two-component monooxygenase that hydroxylates nitrilotriacetate from "Chelatobacter" strain ATCC 29600. J Bacteriol 174:1179-88 (1992) PMID:1735711
  Xu Y et al. Cloning, sequencing, and analysis of a gene cluster from Chelatobacter heintzii ATCC 29600 encoding nitrilotriacetate monooxygenase and NADH:flavin mononucleotide oxidoreductase. J Bacteriol 179:1112-6 (1997) PMID:9023192
